Pentose phosphate pathway in Prochlorococcus marinus (strain SARG / CCMP1375 / SS120)

Class: Carbohydrate degradation

Sub-pathway: D-ribose 5-phosphate from D-ribulose 5-phosphate (non-oxidative stage)
Step 1 of 1: Ribose-5-phosphate isomerase A, gene rpiA (Pro_1644), UniProt Q7VA25, EC 5.3.1.6
  aldehydo-D-ribose 5-phosphate = D-ribulose 5-phosphate [RHEA:14657]
  Function: Catalyzes the reversible conversion of ribose-5-phosphate to ribulose 5-phosphate.
  Evidence for the pathway: by sequence model

Sub-pathway: D-glyceraldehyde 3-phosphate and beta-D-fructose 6-phosphate from D-ribose 5-phosphate and D-xylulose 5-phosphate (non-oxidative stage)
Step 2 of 3: Transaldolase, gene tal (Pro_0519), UniProt Q7VD64, EC 2.2.1.2
  D-sedoheptulose 7-phosphate + D-glyceraldehyde 3-phosphate = D-erythrose 4-phosphate + beta-D-fructose 6-phosphate [RHEA:17053]
  Location: Cytoplasm
  Evidence for the pathway: by sequence model
